# cis-3-chloro-2-propene-1-ol:NAD+ oxidoreductase
KEGG reaction R05234

Equation:
cis-3-Chloro-2-propene-1-ol + NAD+ <=> cis-3-Chloroallyl aldehyde + NADH + H+

Compounds:
* NAD+ (C00003, C21H28N7O14P2)
* NADH (C00004, C21H29N7O14P2)
* H+ (C00080, H)
* cis-3-Chloro-2-propene-1-ol (C06612, C3H5ClO)
* cis-3-Chloroallyl aldehyde (C16348, C3H3ClO)

Substrate-product pairs:
* NAD+ / NADH (RC00001)
* cis-3-Chloro-2-propene-1-ol / cis-3-Chloroallyl aldehyde (RC00649)

Pathways:
* Chloroalkane and chloroalkene degradation (map00625)
* Metabolic pathways (map01100)
* Microbial metabolism in diverse environments (map01120)

Enzymes:
* alcohol dehydrogenase (EC 1.1.1.1)

Orthologs:
* alcohol dehydrogenase (ADH, K00001): Arabidopsis AT1G32780, AT1G64710, AT5G24760
* S-(hydroxymethyl)glutathione dehydrogenase / alcohol dehydrogenase (frmA, ADH5, K00121): human ADH5; budding yeast SFA1; Arabidopsis AT1G22430, AT1G22440, AT4G22110, AT5G42250, HOT5; E. coli frmA
* acetaldehyde dehydrogenase / alcohol dehydrogenase (adhE, K04072): E. coli adhE
* alcohol dehydrogenase, propanol-preferring (adhP, K13953): budding yeast ADH5, ADH3, ADH2, ADH1; E. coli adhP
* alcohol dehydrogenase (yiaY, K13954): budding yeast ADH4; E. coli yiaY
